RHEA:35843: 1'-[1,2-diacyl-sn-glycero-3-phospho],3'-[1-acyl-sn-glycero-3-phospho]-glycerol + a 1,2-diacyl-sn-glycero-3-phosphoethanolamine = a cardiolipin + a 1-acyl-sn-glycero-3-phosphoethanolamine

Left side:
- 1'-[1,2-diacyl-sn-glycero-3-phospho],3'-[1-acyl-sn-glycero-3-phospho]-glycerol [2-monolysocardiolipin(2−)]: CHEBI:64743; formula C12H17O16P2R3, charge -2; SMILES [1*]C(=O)OC[C@H](COP(=O)([O-])OCC(O)COP(=O)([O-])OC[C@H](O)COC([3*])=O)OC([2*])=O
- a 1,2-diacyl-sn-glycero-3-phosphoethanolamine [1,2-diacyl-sn-glycero-3-phosphoethanolamine zwitterion]: CHEBI:64612; formula C7H12NO8PR2, charge 0; SMILES [1*]C(=O)OC[C@H](COP(=O)([O-])OCC[NH3+])OC([2*])=O
Right side:
- a cardiolipin [cardiolipin(2−)]: CHEBI:62237; formula C13H16O17P2R4, charge -2; SMILES [1*]C(=O)OC[C@H](COP(=O)([O-])OCC(O)COP(=O)([O-])OC[C@@H](COC([3*])=O)OC([4*])=O)OC([2*])=O
- a 1-acyl-sn-glycero-3-phosphoethanolamine [1-acyl-sn-glycero-3-phosphoethanolamine zwitterion]: CHEBI:64381; formula C6H13NO7PR, charge 0; SMILES [1*]C(=O)OC[C@@H](O)COP(=O)([O-])OCC[NH3+]
Reaction SMILES (left to right): [1*]C(=O)OC[C@H](COP(=O)([O-])OCC(O)COP(=O)([O-])OC[C@H](O)COC([3*])=O)OC([2*])=O.[1*]C(=O)OC[C@H](COP(=O)([O-])OCC[NH3+])OC([2*])=O>>[1*]C(=O)OC[C@H](COP(=O)([O-])OCC(O)COP(=O)([O-])OC[C@@H](COC([3*])=O)OC([4*])=O)OC([2*])=O.[1*]C(=O)OC[C@@H](O)COP(=O)([O-])OCC[NH3+]
Status: approved, chemically balanced.
General form of 1 reaction(s):
- 1-hexadecanoyl-2-(9Z,12Z-octadecadienoyl)-sn-glycero-3-phosphoethanolamine + 1'-[1,2-di-(9Z,12Z-octadecadienoyl)-sn-glycero-3-phospho]-3'-[1-(9Z,12Z-octadecadienoyl)-sn-glycero-3-phospho]-glycerol = 1',3'-bis-[1,2-di-(9Z,12Z-octadecadienoyl)-sn-glycero-3-phospho]-glycerol + 1-hexadecanoyl-sn-glycero-3-phosphoethanolamine (RHEA:65040)

Enzymes curated in Swiss-Prot (1 proteins, 1 organisms):
- Drosophila melanogaster (Fruit fly): Taz, Tafazzin (Q9V6G5; physiological direction left-to-right and right-to-left; experimental; PMID:17082194)
